Reaction: ATP + Coenzyme A + Benzoate <-> Diphosphate + AMP + Benzoyl-CoA (SABIO-RK)
Pathways: Aminobenzoate degradation; Benzoate degradation; Metabolic pathways; Microbial metabolism in diverse environments
KEGG Reaction: R01422
MetaNetX Reaction: MNXR153096
Rhea Reaction: 10135
MetaCyc Reaction: BENZOATE--COA-LIGASE-RXN

Homo sapiens: butyrate---CoA ligase (EC 6.2.1.2). Source: Characterization of the CoA ligases of human liver mitochondria catalyzing the activation of short- and medium-chain fatty acids and xenobiotic carboxylic acids (PMID 10434065).
  - ATP + Coenzyme A + Benzoate => AMP + Diphosphate + Benzoyl-CoA; tissue liver; pH 8, 30 °C; Vmax 1.5e-07 ± 3.333e-08 mol s^-1 g^-1, concentration(ATP) 0.003 M, Vmax/Km(Benzoate) 0.007167 l g^-1 s^-1, Km(Benzoate) 2.1e-05 ± 3e-06 M, concentration(Coenzyme A) 0.00025 M
Homo sapiens: butyrate---CoA ligase (EC 6.2.1.2), ACSM2B (Q68CK6). Source: Characterization of the CoA ligases of human liver mitochondria catalyzing the activation of short- and medium-chain fatty acids and xenobiotic carboxylic acids (PMID 10434065).
  - ATP + Coenzyme A + Benzoate => AMP + Diphosphate + Benzoyl-CoA; tissue liver; pH 8, 30 °C; concentration(Coenzyme A) 0.00025 M, concentration(ATP) 0.003 M, Vmax/Km(Benzoate) 0.132 l g^-1 s^-1, Km(Benzoate) 1.3e-05 ± 4e-06 M, Vmax 1.717e-06 ± 1.167e-07 mol s^-1 g^-1
Pseudomonas sp.: 4-chlorobenzoate---CoA ligase (EC 6.2.1.33).
  - Benzoate + ATP + Coenzyme A => Benzoyl-CoA + Diphosphate + AMP; rate law Michaelis-Menten; recombinant; pH 7.5, 25 °C; Km(Benzoate) 0.0007 ± 0.0001 M, kcat/Km(Benzoate) 1e+04 M^-1 s^-1, concentration(ATP) 0.005 M, concentration(Coenzyme A) 0.0008 M, concentration(Benzoate) 0.0002 to 0.004 M, concentration(unknown compound) 0 to 8.334e-06 katal l^-1, kcat 7.6 ± 0.6 s^-1, concentration(Mg2+) 0.007 M
Rhodopseudomonas palustris: benzoate---CoA ligase (EC 6.2.1.25).
  - ATP + Coenzyme A + Benzoate => Benzoyl-CoA + Diphosphate + AMP; rate law Michaelis-Menten; pH 8, 30 °C; concentration(unknown compound) 3.333e-10 to 3.333e-09 katal l^-1, concentration(Benzoate) 0 to 4e-06 M, concentration(Mg2+) 0.0025 M, concentration(Coenzyme A) 0.00025 M, concentration(ATP) 0.0005 M, Km(Benzoate) 6e-07 to 2e-06 M, Vmax 0.00045 katal g^-1
  - Coenzyme A + Benzoate + ATP => Benzoyl-CoA + Diphosphate + AMP; rate law Michaelis-Menten; pH 8, 30 °C; concentration(Mg2+) 0.0025 M, concentration(Benzoate) 4e-06 M, Km(Coenzyme A) 9e-05 to 0.00012 M, concentration(unknown compound) 3.333e-10 to 3.333e-09 katal l^-1, Vmax 0.0003 katal g^-1, concentration(Coenzyme A) 0 to 0.00025 M, concentration(ATP) 0.0005 M
  - Coenzyme A + ATP + Benzoate => Benzoyl-CoA + AMP + Diphosphate; rate law Product inhibition; pH 8, 30 °C; concentration(unknown compound) 1.667e-08 to 1.667e-07 katal l^-1, Ki(Benzoyl-CoA) 4e-05 M, concentration(ATP) 0.0005 M, concentration(Coenzyme A) 0.00075 M, concentration(Benzoyl-CoA) 0 to 0.0001 M, concentration(Mg2+) 0.0025 M, concentration(Benzoate) 0.00025 M
Rhodopseudomonas palustris: benzoate---CoA ligase (EC 6.2.1.25), hbaA (Q53005). Source: Purification and properties of benzoate-coenzyme A ligase, a Rhodopseudomonas palustris enzyme involved in the anaerobic degradation of benzoate (PMID 3350788).
  - Coenzyme A + Benzoate + ATP => Diphosphate + AMP + Benzoyl-CoA; cofactor Mg2+; rate law Michaelis-Menten; pH 8, 30 °C; concentration(Mg2+) 0.0025 M, Km(ATP) 2e-06 to 3e-06 M, concentration(Benzoate) 4e-06 M, Vmax 0.00045 katal g^-1, concentration(Coenzyme A) 0.00025 M, concentration(unknown compound) 3.333e-10 to 3.333e-09 katal l^-1, concentration(ATP) 0 to 0.0005 M